Reaction: Triacylglycerol (18:1(9Z)/16:1(9Z)/16:1(9Z)) + a 1-acyl-sn-glycero-3-phosphoethanolamine (n-C16:1) = 1,2-Diacyl-sn-glycerol (1-(9Z)-octadecenoyl,2-(9Z)-hexadecenoyl, 18:1(9Z)/16:1(9Z)) + Phosphatidylethanolamine (dihexadec-9enoyl, n-C16:1)
Not balanced or not checked.
Compounds:
- Triacylglycerol (18:1(9Z)/16:1(9Z)/16:1(9Z)) (MNXM1094216; biggM:tag1819Z1619Z1619Z)
- a 1-acyl-sn-glycero-3-phosphoethanolamine (n-C16:1) (MNXM6601; metacycM:CPD0-2151), C21H42NO7P, charge 0, SMILES CCCCCCCCC=CCCCCCC(=O)OC[C@@H](O)COP(=O)([O-])OCC[NH3+]
- 1,2-Diacyl-sn-glycerol (1-(9Z)-octadecenoyl,2-(9Z)-hexadecenoyl, 18:1(9Z)/16:1(9Z)) (MNXM147343; biggM:12dgr1819Z1619Z)
- Phosphatidylethanolamine (dihexadec-9enoyl, n-C16:1) (MNXM739592; biggM:pe161), C37H70NO8P, charge 0, SMILES CCCCCCC=CCCCCCCCC(=O)OCC(COP(=O)([O-])OCC[NH3+])OC(=O)CCCCCCCC=CCCCCCC

The same reaction in each source database:
- BiGG: 1-Acyl-sn-glycero-3-phosphoethanolamine (n-C16:1) + Triacylglycerol (18:1(9Z)/16:1(9Z)/16:1(9Z)) = Phosphatidylethanolamine (dihexadec-9enoyl, n-C16:1) + 1,2-Diacyl-sn-glycerol (1-(9Z)-octadecenoyl,2-(9Z)-hexadecenoyl, 18:1(9Z)/16:1(9Z))

Names: Phospholipid: diacylglycerol acyltransferase (18:1(9Z)/16:1(9Z)/16:1(9Z))

Source identifiers: BiGG PLDAGAT_OLE_HDE_HDE_PE_11_c
MetaNetX MNXR161813
